EC 2.3.1.189: mycothiol synthase (BRENDA)
Reaction: desacetylmycothiol + acetyl-CoA = CoA + mycothiol
Class: Transferases > Acyltransferases > Transferring groups other than aminoacyl groups
Synonyms: MSH acetyltransferase, MSH synthase, MshD, nshD
MetaCyc pathways: mycothiol biosynthesis

Protein in Mycobacterium tuberculosis: mshD (P9WJM7) [Newton 2008, Koledin 2002, Vetting 2006, Vetting 2003]; studied in [Newton 2005]
Natural substrates and products in Mycobacterium tuberculosis: desacetylmycothiol + acetyl-CoA -> mycothiol + coenzyme A (last step in biosynthesis of mycothiol, the major thiol in most actinomycetes) [Newton 2008]; desacetylmycothiol + acetyl-CoA -> mycothiol + coenzyme-A (this enzyme catalyses the last step in the biosynthesis of mycothiol, the major thiol in most actinomycetes) [Koledin 2002]; desacetylmycothiol + acetyl-CoA -> mycothiol + coenzyme-A [Newton 2005, Vetting 2003]
Substrates and products in Mycobacterium tuberculosis: desacetylmycothiol + acetyl-CoA -> mycothiol + coenzyme A [Newton 2008]; desacetylmycothiol + acetyl-CoA -> mycothiol + coenzyme-A [Koledin 2002]
Function in Mycobacterium tuberculosis: malfunction (production of a Mycobacterium smegmatis transposon mutant blocked in the production of mycothill as the result of lacking the transacetylase activity of mycothiol synthase) [Koledin 2002]; malfunction (the mycothiol synthase mutant mshD::Tn5, produces high levels of Cys-GlcN-Ins along with two novel thiols, N-formyl-Cys-GlcN-Ins and N-succinyl-Cys-GlcN-Ins, and a small amount of mycothiol. The nonenzymatic reaction of acyl-coenzyme A with Cys-GlcN-Ins to produce acyl-Cys-GlcN-Ins is a facile reaction under physiologic conditions, with succinyl-CoA being an order of magnitude more reactive than acetyl-CoA. The uncatalyzed reaction rates are adequate to account for the observed production of N-succinyl-Cys-GlcN-Ins and mycothiol under physiologic conditions. The N-acyl-Cys-GlcN-Ins compounds are maintained in a substantially reduced state in the mutant but that Cys-GlcN-Ins exists in disulfide forms at 5 to 40% at different stages of growth. Mycothiol is able to facilitate reduction of N-succinyl-Cys-GlcN-Ins disulfide through thiol-disulfide exchange, but N-formyl-Cys-GlcN-Ins is ineffective. The oxidized state of Cys-GlcN-Ins in cells appears to result from a high susceptibility to autoxidation and a low capacity of the cell to reduce its disulfide forms. The mutant exhibits no enhanced sensitivity to hydrogen peroxide, tert-butyl hydroperoxide, or cumene hydroperoxide relative to the parent strain, suggesting that the most abundant thiol, N-formyl-Cys-GlcN-Ins, functions as a substitute for mycothiol) [Newton 2005]
Crystal structure in Mycobacterium tuberculosis: vapor diffusion under oil, 1.8 A resolution structure of MshD in complex with the disulfide of CoA and desacetylmycothiol [Vetting 2006]; vapor diffusion under oil method [Vetting 2003]
Cloning in Mycobacterium tuberculosis: expression in Escherichia coli [Koledin 2002]; the Rv0819 gene encoding MshD (residues 1315) is amplified from Mycobacterium tuberculosis genomic DNA using PCR and cloned into the pET28a(+) plasmid. This vector construction adds six histidine residues and a thrombin cleavage sequence to the N-terminus to facilitate protein purification. Expression in Escherichia coli stain BL21(DE3)pLysS [Vetting 2003]
Names used in Mycobacterium tuberculosis: MSH acetyltransferase [Newton 2008]; MSH synthase [Newton 2008]; MshD [Newton 2008, Koledin 2002]

Protein in Corynebacterium glutamicum: studied in [Newton 2008]
Natural substrates and products in Corynebacterium glutamicum: desacetylmycothiol + acetyl-CoA -> mycothiol + coenzyme A (last step in biosynthesis of mycothiol, the major thiol in most actinomycetes) [Newton 2008]
Substrates and products in Corynebacterium glutamicum: desacetylmycothiol + acetyl-CoA -> mycothiol + coenzyme A [Newton 2008]
Names used in Corynebacterium glutamicum: MSH acetyltransferase [Newton 2008]; MSH synthase [Newton 2008]; nshD [Newton 2008]

Protein in Mycobacterium tuberculosis H37Rv: mshD (P9WJM7) [Newton 2008, Koledin 2002, Vetting 2006, Vetting 2003]
Natural substrates and products in Mycobacterium tuberculosis H37Rv: desacetylmycothiol + acetyl-CoA -> mycothiol + coenzyme A (last step in biosynthesis of mycothiol, the major thiol in most actinomycetes) [Newton 2008]; desacetylmycothiol + acetyl-CoA -> mycothiol + coenzyme-A (this enzyme catalyses the last step in the biosynthesis of mycothiol, the major thiol in most actinomycetes) [Koledin 2002]; desacetylmycothiol + acetyl-CoA -> mycothiol + coenzyme-A [Vetting 2003]
Substrates and products in Mycobacterium tuberculosis H37Rv: desacetylmycothiol + acetyl-CoA -> mycothiol + coenzyme A [Newton 2008]; desacetylmycothiol + acetyl-CoA -> mycothiol + coenzyme-A [Koledin 2002]

Protein in Mycolicibacterium smegmatis / Streptomyces coelicolor: studied in [Newton 2008]
Natural substrates and products in Mycolicibacterium smegmatis / Streptomyces coelicolor: desacetylmycothiol + acetyl-CoA -> mycothiol + coenzyme A (last step in biosynthesis of mycothiol, the major thiol in most actinomycetes) [Newton 2008]
Substrates and products in Mycolicibacterium smegmatis / Streptomyces coelicolor: desacetylmycothiol + acetyl-CoA -> mycothiol + coenzyme A [Newton 2008]
Names used in Mycolicibacterium smegmatis / Streptomyces coelicolor: MSH acetyltransferase [Newton 2008]; MSH synthase [Newton 2008]; MshD [Newton 2008]

Protein in Rhodococcus jostii: RHA-1 [Newton 2008]
Natural substrates and products in Rhodococcus jostii: desacetylmycothiol + acetyl-CoA -> mycothiol + coenzyme A (last step in biosynthesis of mycothiol, the major thiol in most actinomycetes) [Newton 2008]
Substrates and products in Rhodococcus jostii: desacetylmycothiol + acetyl-CoA -> mycothiol + coenzyme A [Newton 2008]
Names used in Rhodococcus jostii: MSH acetyltransferase [Newton 2008]; MSH synthase [Newton 2008]; MshD [Newton 2008]

Protein in Rhodococcus jostii RHA-1: RHA-1 [Newton 2008]
Natural substrates and products in Rhodococcus jostii RHA-1: desacetylmycothiol + acetyl-CoA -> mycothiol + coenzyme A (last step in biosynthesis of mycothiol, the major thiol in most actinomycetes) [Newton 2008]
Substrates and products in Rhodococcus jostii RHA-1: desacetylmycothiol + acetyl-CoA -> mycothiol + coenzyme A [Newton 2008]

References:
[Newton 2008] Newton, G.L.; Buchmeier, N.; Fahey, R.C. Biosynthesis and functions of mycothiol, the unique protective thiol of actinobacteria (2008), Microbiol. Mol. Biol. Rev., 72, 471-494.
[Koledin 2002] Koledin, T.; Newton, G.L.; Fahey, R.C. Identification of the mycothiol synthase gene (mshD) encoding the acetyltransferase producing mycothiol in actinomycetes (2002), Arch. Microbiol., 178, 331-337.
[Newton 2005] Newton, G.L. Ta, P.; Fahey, R.C.: A mycothiol synthase mutant of Mycobacterium smegmatis produces novel thiols and has an altered thiol redox status (2005), J. Bacteriol., 187, 7309-7316.
[Vetting 2006] Vetting, M.W.; Yu, M.; Rendle, P.M.; Blanchard, J.S. The substrate-induced conformational change of Mycobacterium tuberculosis mycothiol synthase (2006), J. Biol. Chem., 281, 2795-2802.
[Vetting 2003] Vetting, M.W.; Roderick, S.L.; Yu, M.; Blanchard, J.S. Crystal structure of mycothiol synthase (Rv0819) from Mycobacterium tuberculosis shows structural homology to the GNAT family of N-acetyltransferases (2003), Protein Sci., 12, 1954-1959.